Pathway figure: Results of a Pathway Studio® analysis of direct relationships between the components of the protein-bound fraction of renal cyst fluid
Paper: The biomarker enriched proteome of autosomal dominant polycystic kidney disease cyst fluid. Stephen B. Mason, et al. Proteomics Clin Appl. ;3(10):1247-1250. PMC2880522, Figure 1
Candidate Homo sapiens genes, from OCR of the figure and alias matching: KRT10, KRT1, SERPINC1, SERPINA1, ALB, F12, APOA1, PLG, AHSG, C3, APOH, FGA

Caption: Results of a Pathway Studio® analysis of direct relationships between the components of the protein-bound fraction of renal cyst fluid. See text for interpretation. [AHSG = α-2-HS-glycoprotein, ALB, APOA-1, APOH = apolipoprotein H, BF = complement factor B, C3 = complement component 3, C7 = complement component 7, DF = complement factor D, F2 = coagulation factor II, F12 = coagulation factor XII (Hageman factor), FGA = fibrinogen, alpha polypeptide, KNG = K-kininogen, KRT1 = type II keratin Kb1, KRT10 = keratin 10, PLG, SERPINA1 = serine (or cysteine) proteinase inhibitor, clade A (antitrypsin), member 1, SERPINC1 = serine (or cysteine) peptidase inhibitor, clade C (antithrombin), member 1].
